MNXR113012: L-lysine:[tRNA(Ile2)]-cytidine34 ligase (AMP-forming)

Reaction: diphosphate + AMP + [tRNA(Ile2)]-lysidine34 + H2O = L-lysine + [tRNA(Ile2)]-cytidine34 + ATP
Not balanced or not checked.
EC numbers: 6.3.4.19 (tRNA(Ile)-lysidine synthetase)

The same reaction in each source database:
- KEGG R09597 (L-lysine:[tRNA(Ile2)]-cytidine34 ligase (AMP-forming)): [tRNA(Ile2)]-cytidine34 + L-Lysine + ATP <=> [tRNA(Ile2)]-lysidine34 + AMP + Diphosphate + H2O
